L-valine biosynthesis in Bifidobacterium adolescentis (strain ATCC 15703 / DSM 20083 / NCTC 11814 / E194a)

Class: Amino-acid biosynthesis

Sub-pathway: L-valine from pyruvate
Step 3 of 4: Dihydroxy-acid dehydratase, gene ilvD (BAD_0539), UniProt A1A0T7, EC 4.2.1.9
  (2R)-2,3-dihydroxy-3-methylbutanoate => 3-methyl-2-oxobutanoate + H2O [RHEA:24809]
  (2R,3R)-2,3-dihydroxy-3-methylpentanoate => (S)-3-methyl-2-oxopentanoate + H2O [RHEA:27694]
  Cofactors: [2Fe-2S] cluster, Mg(2+)
  Evidence for the pathway: by sequence model
